Category: Immune system
Organism: Homo sapiens
Source: PanglaoDB, organ

Members (1049):
A3FIN4, A4GALT, ABCB4, ABCB9, ACE, ACER3, ACHE, ACP5, ACSS2, ADA2, ADAM19, ADAM28, ADAM8, ADAMTS14, ADAMTS9, ADGRE1, ADGRE5, ADGRG1, ADGRG3, ADGRG5, ADORA2B, ADORA3, ADPGK, AHR, AIF1, AIM2, ALOX12, ALOX5, AMPD1, ANGPT4, ANXA1, AP1S3, APBB1IP, APOBEC3A, AQP9, AR, ARG1, ARG2, ARHGAP15, ARHGAP45, ARHGAP9, ARHGEF1, ARL11, ARMCX3, ASPM, ASPRV1, ASS1, ATL2, ATXN8OS, AURKB
AXL, AZU1, B2KG20, B3GAT1, BACE1, BACH2, BANK1, BATF3, BBS10, BCL11A, BCL11B, BCL2, BCL6, BCL7A, BEND5, BHLHA15, BIN2, BIRC3, BIRC5, BLK, BLNK, BMP4, BMPR2, BRAF, BST1, BST2, BTK, BTLA, C1orf54, C2, C3AR1, C5AR1, CABLES1, CADM1, CAMK2D, CAMP, CARD6, CCDC141, CCL11, CCL17, CCL2, CCL20, CCL22, CCL24, CCL3, CCL4, CCL4L1, CCL5, CCL7, CCNB1
CCR1, CCR10, CCR2, CCR3, CCR4, CCR5, CCR6, CCR7, CCR8, CCR9, CCRL2, CD14, CD160, CD163, CD163L1, CD177, CD180, CD19, CD1A, CD1B, CD1C, CD1D, CD2, CD200, CD200R1, CD207, CD209, CD22, CD24, CD244, CD247, CD27, CD274, CD28, CD300A, CD33, CD36, CD37, CD38, CD3D, CD3E, CD3G, CD4, CD40, CD40LG, CD44, CD48, CD5, CD52, CD55
CD5L, CD6, CD68, CD69, CD7, CD70, CD72, CD74, CD79A, CD79B, CD80, CD81, CD83, CD84, CD86, CD8A, CD8B, CD9, CD93, CDC42BPA, CDH1, CDH9, CEACAM1, CEACAM8, CEBPA, CEBPB, CENPA, CENPF, CERK, CFD, CFP, CHIT1, CHST1, CHSY1, CIB1, CLEC10A, CLEC12A, CLEC2D, CLEC4C, CLEC4D, CLEC4E, CLEC4G, CLEC7A, CLEC9A, CLIC3, CMA1, CMAHP, CMKLR1, CNGB1, COBL
COPZ2, CPA1, CPA3, CPM, CR2, CREB3L1, CRELD2, CREM, CRH, CRLF2, CRP, CSF1R, CSF2, CSF2RB, CSF3R, CSRNP1, CST7, CSTA, CTLA4, CTSG, CTSK, CTSS, CTSW, CUX2, CX3CR1, CXCL1, CXCL10, CXCL16, CXCL2, CXCL8, CXCR1, CXCR2, CXCR3, CXCR4, CXCR5, CXCR6, CYBB, CYCS, CYP11A1, CYP27A1, CYTH4, CYTIP, CYTL1, DAB2, DAPP1, DCLK3, DDC, DEFA1B, DEFA3, DENND5B
DERL3, DGKA, DGKI, DIABLO, DKK3, DNASE1L3, DNASE2B, DNM3, DNTT, DOCK2, DOCK8, DOK2, DOK3, DPP4, DUSP1, DUSP2, DUSP5, DYNC2I1, DYSF, E2F8, EAF2, EBF1, EDEM1, EDEM2, EDNRA, EGLN3, EGR1, ELANE, ENAH, ENO2, ENPP1, ENPP3, ENTPD1, EPOR, EPSTI1, EPX, ERN1, ESYT3, ETV6, EXT1, F13A1, FABP4, FADS1, FADS2, FAM110A, FAR2, FASLG, FBXO9, FCER1A, FCER2
FCGR1A, FCGR2B, FCGR3A, FCGR3B, FCHSD2, FCMR, FCN1, FCRL2, FCRLA, FGD2, FGFBP2, FGL2, FGR, FHL2, FKBP11, FLI1, FLT3, FMNL1, FN1, FOLR1, FOXP1, FOXP3, FPR1, FRK, FTL, FUT4, GABBR1, GASK1B, GATA1, GATA2, GATA3, GATA6, GBP1, GDF15, GDPD3, GEM, GHSR, GIMAP1, GIMAP2, GIMAP4, GIMAP5, GNAI1, GNAZ, GNG7, GNLY, GP1BA, GP5, GP9, GPC4, GPM6A
GPNMB, GPR132, GPR171, GPR18, GPR183, GPR25, GPR34, GPR68, GRAP2, GRIK2, GRM6, GRM8, GUSBP11, GZMA, GZMB, GZMH, GZMK, GZMM, H1-3, H2AC4, H2AC6, H2AX, H2AZ1, H2BC7, HAVCR1, HAVCR2, HCK, HDC, HFE, HGF, HHEX, HILPDA, HLA-A, HLA-B, HLA-C, HLA-DMA, HLA-DMB, HLA-DOB, HLA-DPA1, HLA-DPB1, HLA-DQA1, HLA-DQB1, HLA-DRA, HLA-DRB1, HLA-DRB5, HMBOX1, HMGA1, HMGB2, HMOX1, HNMT
HOPX, HP, HPGD, HPGDS, HS2ST1, HS3ST1, HS3ST3A1, HS6ST2, HSD11B1, HSPA13, HTR1B, HTRA2, HVCN1, I7HJS4, ICAM1, ICOS, ID1, IDO1, IDS, IFI30, IFIT1, IFIT3, IFITM1, IFITM3, IFNA10, IFNAR2, IFNG, IGFBP7, IGHA1, IGHA2, IGHD, IGHE, IGHG1, IGHG2, IGHG3, IGHG4, IGHM, IGKC, IGLC1, IGLC2, IGLC3, IGLC7, IGLL1, IGLV1-36, IGLV1-40, IGLV1-44, IGLV1-47, IGLV1-50, IGLV1-51, IGLV10-54
IGLV11-55, IGLV3-1, IKZF1, IKZF2, IL10, IL12RB1, IL12RB2, IL13, IL16, IL17A, IL17F, IL17RA, IL17RB, IL18R1, IL1B, IL1R1, IL1R2, IL1RL1, IL1RN, IL2, IL21, IL21R, IL22, IL2RA, IL2RB, IL2RG, IL32, IL3RA, IL4, IL4R, IL5, IL5RA, IL6, IL6R, IL7, IL7R, IL9, INF2, IRAG2, IRF4, IRF5, IRF7, IRF8, ITGA2, ITGA2B, ITGAE, ITGAL, ITGAM, ITGAX, ITGB2
ITGB3, ITGB5, ITGB7, ITGB8, ITK, ITM2C, IZUMO1R, JAML, JAZF1, JCHAIN, JUNB, KCNA3, KCNE3, KCNG2, KDELR3, KIF5B, KIR2DL1, KIR3DL1, KIT, KLF4, KLHL6, KLK1, KLRB1, KLRC1, KLRC2, KLRD1, KLRF1, KLRG1, KLRK1, KMO, KPNA4, KRT4, L1CAM, LAG3, LAIR1, LAIR2, LAMA5, LAMP3, LAMP5, LAT, LCK, LCN2, LEF1, LGALS3, LILRA4, LILRA5, LILRB1, LILRB2, LILRB4, LIMA1
LIME1, LINC00926, LPCAT2, LRATD1, LRG1, LRP1, LRRC32, LRRC66, LSAMP, LST1, LTA, LTA4H, LTB, LTBR, LTC4S, LTF, LY6D, LY6E, LY75, LY86, LYN, LYST, LYVE1, LYZ, MACROH2A1, MAF, MAFF, MAFG, MAN1A1, MANEA, MAOB, MAP3K2, MAP3K8, MARCHF1, MAST1, MATK, MBD2, MBL2, MBOAT1, MCEMP1, MCTP2, MEFV, MEIS2, MEP1A, MERTK, MFGE8, MGMT, MGST2, MICAL3, MILR1
MITF, MKI67, MLPH, MME, MMP12, MMP8, MMP9, MNDA, MPL, MPO, MRC1, MRGPRX1, MRGPRX2, MROH7, MRTFB, MS4A1, MS4A2, MS4A3, MS4A4A, MS4A6A, MS4A7, MSH5, MT2A, MX1, MYB, MYLK, MYO1G, MZB1, NAAA, NABP1, NAPSA, NCAM1, NCEH1, NCF1, NCR1, NCR3, NDST2, NEO1, NFATC1, NFATC2, NFIL3, NFKB1, NFKBIZ, NIBAN2, NIBAN3, NKG7, NLRP3, NMBR, NOTCH3, NPIPB15
NPL, NR1D1, NR1H3, NR2F6, NR3C1, NR4A1, NR4A3, NRP1, NRP2, NT5C3A, NT5E, NUSAP1, O08692, O35164, O35744, O35936, OAF, OAS1, OAS3, OPTN, OSBPL5, OSBPL8, OSM, OTUB2, P01921, P04230, P04231, P06339, P06342, P06343, P06345, P06346, P08905, P0CW02, P0CW03, P12399, P13373, P13634, P14429, P14432, P14483, P15119, P17897, P18468, P18469, P20693, P20937, P21812, P26954, P27784
P27811, P27812, P27814, P2RX5, P2RX7, P2RY1, P2RY10, P2RY14, P2RY6, P35461, P43430, P45376, P47791, P51670, PACSIN1, PADI4, PAPSS2, PARP14, PAX5, PAX7, PCBD1, PCDH15, PCDH7, PCNA, PCP4L1, PDCD1, PDCD1LG2, PDE1C, PDE6B, PDK1, PDK3, PDPN, PDZD4, PECAM1, PERP, PF4, PGLYRP1, PIAS1, PIGY, PILRA, PLAC8, PLAU, PLBD1, PLEK, PLEKHG5, PLG, PLK3, PLSCR1, PLTP, PMCH
PNOC, POLD4, POU2AF1, PPARG, PPIB, PPL, PPP1R14A, PRDM1, PRF1, PRG2, PRG3, PRKCA, PROX1, PRTN3, PSAP, PSG2, PSTPIP1, PTCRA, PTGDR2, PTGDS, PTGS2, PTPN22, PTPRC, PTPRCAP, PWWP3A, PXDC1, PXK, PYCARD, PYHIN1, Q3KNA1, Q3UG61, Q5UKY4, Q60651, Q60652, Q60654, Q60682, Q62401, Q64329, Q6KAS7, Q70KL2, Q80ZE3, Q8CJ91, Q8CJC7, Q8K426, Q8VD98, Q91WW2, Q91WW4, Q91ZC6, Q91ZE5, Q91ZX1
Q920G3, Q99JB4, Q99MI6, Q99N09, Q9D154, Q9D6N1, Q9EP95, Q9JKE1, Q9JKF4, Q9QXE4, Q9QZ15, Q9QZA0, Q9Z0I6, RAB20, RAB27B, RAB30, RAB7B, RALGPS2, RAPGEF2, RAPGEF6, RASGRP2, RASGRP3, RBFOX1, RBPJ, RELB, REN, RGS1, RGS13, RGS18, RGS2, RHOC, RHOH, RIOK2, RNASE2, RNASE3, RNASE6, RNF128, RNF180, RNF39, ROR1, RORA, RORC, RUNX3, RYR1, S100A12, S100A4, S100A8, S100A9, S100B, S1PR1
S1PR4, SAMD3, SAMSN1, SATB1, SCD, SCIMP, SDC1, SEC61A1, SELE, SELENOP, SELL, SELP, SEMA4A, SEMA6D, SEPTIN1, SEPTIN6, SERPINA1, SERPINB1, SERPINB9, SERPINF1, SGCE, SH2D1A, SH2D2A, SIGLEC1, SIGLEC10, SIGLEC6, SIGLEC7, SIGLEC8, SIK1, SIRPA, SIT1, SKAP1, SLA, SLAMF1, SLAMF6, SLAMF7, SLAMF8, SLAMF9, SLC11A1, SLC12A1, SLC15A3, SLC15A4, SLC1A5, SLC26A3, SLC26A8, SLC29A1, SLC31A2, SLC37A2, SLC40A1, SLC45A3
SLC4A4, SLC6A4, SLC7A5, SLC7A7, SLCO2B1, SLURP1, SMAP2, SMARCA1, SMPX, SNCAIP, SNX20, SOCS1, SOCS2, SORL1, SP100, SP140, SPAG4, SPCS3, SPI1, SPIB, SPIC, SPN, SPON2, SPRED1, SSR4, ST6GALNAC3, ST6GALNAC4, ST6GALNAC5, STAB1, STAG3, STAP1, STARD13, STAT6, STK32B, STMN1, STYK1, SUPT3H, SWAP70, SYK, SYP, SYT3, TBC1D10C, TBX21, TCF4, TCF7, TCF7L1, TCL1A, TEC, TENT5C, TET2
TGFB1, TGFBR1, TGIF1, TGM5, THY1, TIAM2, TLR2, TLR3, TLR4, TLR7, TLR9, TMEM156, TNF, TNFAIP3, TNFRSF13B, TNFRSF13C, TNFRSF14, TNFRSF17, TNFRSF18, TNFRSF4, TNFRSF8, TNFRSF9, TNFSF10, TNFSF11, TNFSF13B, TNFSF4, TNFSF8, TOP2A, TPH1, TPSAB1, TPSB2, TPSG1, TRAC, TRADD, TRAF1, TRAF4, TRANK1, TRBC1, TRBC2, TRDC, TRDD1, TRDJ1, TRDV1, TRDV2, TRDV3, TREM1, TREM2, TREML1, TREML4, TRGC1
TRGC2, TRGJ1, TRGV1, TRGV10, TRGV11, TRGV2, TRGV3, TRGV4, TRGV5, TRGV8, TRGV9, TROAP, TSPAN9, TUBA1B, TUBB, TULP3, TXK, TXNDC11, TYMP, TYMS, TYROBP, UBE2C, UCP2, UGT1A8, UGT2B17, UNC13B, UNC93A, VCAM1, VCAN, VEGFA, VPREB1, VPREB3, VSIG4, VWA5A, VWF, WRN, XCL1, XCL2, XCR1, ZBP1, ZBTB16, ZBTB32, ZBTB46, ZDHHC13, ZFAT, ZFP36L2, ZFP91, ZNF165, ZNF286A